# Tnik (TRAF2 and NCK interacting kinase)

Organism: Rattus norvegicus
Source: PhosphoSitePlus regulatory sites

Modified sites with a known effect (1):
- T187 phosphorylation: RTVGRRNtFIGTPYW | domain Pkinase | function: enzymatic activity, induced | PMID 26645429

Protein type: EC 2.7.11.1; KINASE; Kinase, protein; Protein kinase, STE; Protein kinase, Ser/Thr (non-receptor)
UniProt: D3ZZQ0
